MNXR171862: reaction in the MetaNetX namespace

Reaction: FADH2 (MNXM1105762) + H(+) (MNXM1) + (+)-isomalbrancheamide D (MNXM748159) = FAD (MNXM1364149) + bromide (MNXM740736) + (+)-isomalbrancheamide B (MNXM748067)
Mass and charge balanced.
Compounds:
- FADH2 (MNXM1105762; chebi:58307), C27H33N9O15P2, charge -2, SMILES CC1=CC2=C(C=C1C)N(C[C@H](O)[C@H](O)[C@H](O)COP(=O)([O-])OP(=O)([O-])OC[C@H]1O[C@@H](N3C=NC4=C3N=CN=C4N)[C@H](O)[C@@H]1O)C1=C(N2)C(=O)NC(=O)N1
- H(+) (MNXM1; mnx:PROTON), H, charge 1, SMILES [H+]
- (+)-isomalbrancheamide D (MNXM748159; chebi:145930), C21H24BrClN3O, charge 1, SMILES CC1(C)C2=C(C[C@@]34C[NH+]5CCC[C@]5(C[C@@H]13)C(=O)N4)C1=CC(Cl)=C(Br)C=C1N2
- FAD (MNXM1364149; chebi:57692), C27H33N9O15P2, charge 0, SMILES CC1=CC2=C(C=C1C)N(C[C@H](O)[C@H](O)[C@H](O)COP(=O)(O)OP(=O)(O)OC[C@H]1O[C@@H](N3C=NC4=C3N=CN=C4N)[C@H](O)[C@@H]1O)C1=NC(=O)NC(=O)C1=N2
- bromide (MNXM740736; chebi:15858), Br, charge -1, SMILES [Br-]
- (+)-isomalbrancheamide B (MNXM748067; chebi:145678), C21H25ClN3O, charge 1, SMILES CC1(C)C2=C(C[C@@]34C[NH+]5CCC[C@]5(C[C@@H]13)C(=O)N4)C1=CC(Cl)=CC=C1N2

The same reaction in each source database:
- Rhea 62732: (+)-isomalbrancheamide B + bromide + FADH2 + O2 = (+)-isomalbrancheamide D + FAD + 2 H2O
